# P3h3-P3h4-Plod1 complex
Organism: Mus musculus
Source: CORUM 5.0

Subunits:
- P3h3
- P3h4
- Plod1